PR:P53350
Homo sapiens, iPTMnet

Substrates (phosphorylation sites) (3):
- BUB1 (BUB1 mitotic checkpoint serine/threonine kinase): T609 (PRO); PMID 16760428
- CDC25C (cell division cycle 25C): S198 (PRO); PMID 19503101
- DVL2 (dishevelled segment polarity protein 2): T206 (PRO); PMID 20823832
